APPL2
Organism: Homo sapiens
Identifier: Q8NEU8
Protein name: DCC-interacting protein 13-beta

Regulation collected from pathway and interaction resources:
- AR (Androgen receptor) regulates transcription of APPL2 [HTRIdb; PMID 20610535]
- FOXP3 (Forkhead box protein P3) regulates transcription of APPL2 [HTRIdb; PMID 20554955]
- Binding partners, no direction known: APPL1 [HINT, HPRD, HuRI, InnateDB, IntAct, Lit-BM-17, SPIKE; PMID 17030088, 18034774, 24879834, 33961781, 35271311, 16189514, 15016378, 23414517, 25416956, 28514442, 31515488, 32296183]; APPL2 [HINT, NetPath; PMID 18034774, 23055524, 15016378]; MTA2 [CancerCellMap, Cui2007, HPRD, NetPath, Wang; PMID 15016378]; RAB22A [HPRD, HuRI, IntAct, SPIKE; PMID 16189514, 25416956, 31515488, 32296183]; RAB5A [CancerCellMap, Cui2007, HINT, HPRD, Wang; PMID 15016378, 18034774]; RAB5C [HuRI, IntAct; PMID 25416956, 31515488, 32296183]; RBBP7 [CancerCellMap, Cui2007, HPRD, NetPath, Wang; PMID 15016378]; SUV39H2 [HuRI, IntAct; PMID 23455924, 25416956, 31515488]

Intercellular roles and location: intracellular, plasma membrane
NetPath pathways: Epidermal growth factor receptor (EGFR)